Pathway: LPS lipid A biosynthesis
Organism: Azoarcus olearius

Class: Bacterial outer membrane biogenesis

Member: Bifunctional protein GlmU, gene glmU (azo3637), UniProt A1KBP7, EC 2.7.7.23, 2.3.1.157
  alpha-D-glucosamine 1-phosphate + acetyl-CoA = N-acetyl-alpha-D-glucosamine 1-phosphate + CoA + H(+) [RHEA:13725]
  N-acetyl-alpha-D-glucosamine 1-phosphate + UTP + H(+) = UDP-N-acetyl-alpha-D-glucosamine + diphosphate [RHEA:13509]
  Cofactors: Mg(2+)
  Location: Cytoplasm
  Function: Catalyzes the last two sequential reactions in the de novo biosynthetic pathway for UDP-N-acetylglucosamine (UDP-GlcNAc). The C-terminal domain catalyzes the transfer of acetyl group from acetyl coenzyme A to glucosamine-1-phosphate (GlcN-1-P) to produce N-acetylglucosamine-1-phosphate (GlcNAc-1-P), which is converted into UDP-GlcNAc by the transfer of uridine 5-monophosphate (from uridine 5-triphosphate), a reaction catalyzed by the N-terminal domain.
  Evidence for the pathway: by sequence model
Member: Lipid-A-disaccharide synthase, gene lpxB (azo1896), UniProt A1K6Q8, EC 2.4.1.182
  a lipid X + a UDP-2-N,3-O-bis[(3R)-3-hydroxyacyl]-alpha-D-glucosamine = a lipid A disaccharide + UDP + H(+) [RHEA:67828]
  Function: Condensation of UDP-2,3-diacylglucosamine and 2,3-diacylglucosamine-1-phosphate to form lipid A disaccharide, a precursor of lipid A, a phosphorylated glycolipid that anchors the lipopolysaccharide to the outer membrane of the cell.
  Evidence for the pathway: by sequence model
Member: UDP-3-O-acylglucosamine N-acyltransferase, gene lpxD (azo1899), UniProt A1K6R1, EC 2.3.1.191
  a UDP-3-O-[(3R)-3-hydroxyacyl]-alpha-D-glucosamine + a (3R)-hydroxyacyl-[ACP] = a UDP-2-N,3-O-bis[(3R)-3-hydroxyacyl]-alpha-D-glucosamine + holo-[ACP] + H(+) [RHEA:53836]
  Evidence for the pathway: by sequence model
